SB 242084
Type: synthetic organic

Targets:
5-HT2A receptor [HTR2A] (antagonist; pKi 6.1-6.8; human; PMID 15322733, 9225286)
5-HT2B receptor [HTR2B] (antagonist; pKi 6.8-7.0; human; PMID 15322733, 9225286)
5-HT2C receptor [HTR2C] (antagonist, selective; pKi 8.2-9.0; human; PMID 15322733, 9225286)